# Interferon-stimulated gene 20 kDa protein (gene ISG20, UniProt Q96AZ6, HMDBP08843, locus 15q26); also called Estrogen-regulated transcript 45 protein, Promyelocytic leukemia nuclear body-associated protein ISG20

Organism: Homo sapiens
EC: 3.1.13.1
Location: Nucleus
General function: Involved in exonuclease activity
Specific function: Exonuclease with specificity for single-stranded RNA and, to a lesser extent for DNA. Degrades RNA at a rate that is approximately 35-fold higher than its rate for single-stranded DNA. Involved in the antiviral function of IFN against RNA viruses
Domains: Exonuc_X-T (PF00929)

## Associated metabolites
Manganese; Uridine 5'-monophosphate (PMID 17139284, 17016423)

## Gene Ontology
Component: cell part; intracellular
Function: nuclease activity; exonuclease activity; nucleic acid binding; hydrolase activity; hydrolase activity, acting on ester bonds; binding; catalytic activity

## References
PMID 15489334, PMID 9235947, PMID 9569007, PMID 11401564, PMID 12594219